CTP biosynthesis via de novo pathway in Rhodospirillum centenum (strain ATCC 51521 / SW)

Class: Pyrimidine metabolism

Sub-pathway: CTP from UDP
Step 2 of 2: CTP synthase, gene pyrG (RC1_0114), UniProt B6IQ27, EC 6.3.4.2
  UTP + L-glutamine + ATP + H2O = CTP + L-glutamate + ADP + phosphate + 2 H(+) [RHEA:26426]
  L-glutamine + H2O = L-glutamate + NH4(+) [RHEA:15889]
  UTP + NH4(+) + ATP = CTP + ADP + phosphate + 2 H(+) [RHEA:16597]
  Regulation: Allosterically activated by GTP, when glutamine is the substrate; GTP has no effect on the reaction when ammonia is the substrate. The allosteric effector GTP functions by stabilizing the protein conformation that binds the tetrahedral intermediate(s) formed during glutamine hydrolysis. Inhibited by the product CTP, via allosteric rather than competitive inhibition.
  Function: Catalyzes the ATP-dependent amination of UTP to CTP with either L-glutamine or ammonia as the source of nitrogen. Regulates intracellular CTP levels through interactions with the four ribonucleotide triphosphates.
  Evidence for the pathway: by sequence model
